Regulon: MetR regulon
Species: Paracoccus denitrificans PD1222
Database: RegPrecise 3
Biological process: Methionine biosynthesis
Effector: Homocysteine
Regulator family: LysR
Regulator locus tag: Pden_2318
Regulog: MetR - Rhodobacterales
Regulator type: Transcription factor
Regulation mode: repressor (activator)
Size: 2 genes in 2 operons
Method: comparative genomics reconstruction; positions are relative to the first gene's start codon

Regulated operons:
- metF. Site: ATGAATTTGTCTCAC at -58 (score 4.9). Genes: metF (Pden_2319): 5,10-methylenetetrahydrofolate reductase (EC 1.5.1.20).
- metR. Site: GTGAGACAAATTCAT at -47 (score 4.9). Genes: metR (Pden_2318): Homocysteine-responsive transcriptional regulator of methionine metabolism, LysR family.
